Curated chemical-gene interactions, Comparative Toxicogenomics Database (part 2 of 2)
Organism: Mus musculus

- [the compound co-treated with Selenium] results in decreased expression of NOS2 mRNA (PMID 24626144)
- the compound inhibits the reaction [Biological Factors results in decreased expression of NOS2 mRNA] (PMID 35072892)
- the compound inhibits the reaction [lipopolysaccharide, E coli O55-B5 results in increased expression of NOS2 mRNA] (PMID 19642688)
- the compound inhibits the reaction [lipopolysaccharide, E coli O55-B5 results in increased expression of NOS2 protein] (PMID 19642688)
- the compound inhibits the reaction [lipopolysaccharide, Escherichia coli O111 B4 results in increased expression of NOS2 mRNA] (PMID 23178662)
- the compound inhibits the reaction [Lipopolysaccharides results in increased expression of NOS2 mRNA] (PMID 17996413, 19051357)
- the compound inhibits the reaction [[Lipopolysaccharides results in increased expression of NOS2 mRNA] which results in increased chemical synthesis of Nitric Oxide] (PMID 20558268)
- the compound inhibits the reaction [Lipopolysaccharides results in increased expression of NOS2 protein] (PMID 17109845, 19051357)
- the compound inhibits the reaction [Zymosan results in increased expression of NOS2 mRNA] (PMID 17996413)
- Arsenic Trioxide promotes the reaction [the compound results in increased cleavage of PARP1 protein] (PMID 28587418)
- the compound inhibits the reaction [bisphenol A affects the expression of PGR mRNA] (PMID 32488702)
- the compound inhibits the reaction [pirinixic acid results in increased activity of PPARA protein] (PMID 16297877)
- the compound inhibits the reaction [pirinixic acid results in increased expression of PPARA mRNA] (PMID 16297877)
- Acetylcysteine inhibits the reaction [the compound inhibits the reaction [lipopolysaccharide, E coli O55-B5 results in increased expression of PTGS2 protein]] (PMID 19642688)
- [the compound co-treated with niuhuang] inhibits the reaction [Lipopolysaccharides results in increased expression of PTGS2 mRNA] (PMID 23256447)
- the compound inhibits the reaction [Estradiol results in increased expression of PTGS2 mRNA] (PMID 14758024)
- the compound inhibits the reaction [Estradiol results in increased expression of PTGS2 protein] (PMID 14758024)
- the compound inhibits the reaction [lipopolysaccharide, E coli O55-B5 results in increased expression of PTGS2 mRNA] (PMID 19642688)
- the compound inhibits the reaction [lipopolysaccharide, E coli O55-B5 results in increased expression of PTGS2 protein] (PMID 19642688)
- the compound inhibits the reaction [lipopolysaccharide, Escherichia coli O111 B4 results in increased expression of PTGS2 mRNA] (PMID 23178662)
- the compound inhibits the reaction [Lipopolysaccharides results in increased expression of PTGS2 mRNA] (PMID 17996413)
- the compound inhibits the reaction [[Lipopolysaccharides results in increased expression of PTGS2 protein] which results in increased chemical synthesis of Dinoprostone] (PMID 20558268)
- the compound inhibits the reaction [Zymosan results in increased expression of PTGS2 mRNA] (PMID 17996413)
- 2-(4-morpholinyl)-8-phenyl-4H-1-benzopyran-4-one inhibits the reaction [the compound inhibits the reaction [Lipopolysaccharides results in increased expression of RELA protein]] (PMID 34874107)
- [the compound co-treated with niuhuang] inhibits the reaction [Lipopolysaccharides affects the localization of RELA protein] (PMID 23256447)
- the compound inhibits the reaction [Lipopolysaccharides affects the localization of RELA protein] (PMID 17996413)
- the compound inhibits the reaction [Lipopolysaccharides results in increased expression of RELA protein] (PMID 34874107)
- the compound inhibits the reaction [Zymosan results in increased expression of RELA mRNA] (PMID 17996413)
- Acetylcysteine inhibits the reaction [the compound inhibits the reaction [lipopolysaccharide, E coli O55-B5 results in increased expression of RELB protein]] (PMID 19642688)
- the compound inhibits the reaction [lipopolysaccharide, E coli O55-B5 results in increased expression of RELB protein] (PMID 19642688)
- Acetylcysteine inhibits the reaction [the compound inhibits the reaction [lipopolysaccharide, E coli O55-B5 results in increased expression of SELE protein]] (PMID 19642688)
- the compound inhibits the reaction [lipopolysaccharide, E coli O55-B5 results in increased expression of SELE protein] (PMID 19642688)
- the compound inhibits the reaction [potassium oxonate results in decreased expression of SLC22A1 mRNA] (PMID 22967667)
- the compound inhibits the reaction [potassium oxonate results in decreased expression of SLC22A1 protein] (PMID 22967667)
- the compound inhibits the reaction [potassium oxonate results in increased expression of SLC22A12 mRNA] (PMID 22967667)
- the compound inhibits the reaction [potassium oxonate results in increased expression of SLC22A12 protein] (PMID 22967667)
- the compound inhibits the reaction [potassium oxonate results in decreased expression of SLC22A2 mRNA] (PMID 22967667)
- the compound inhibits the reaction [potassium oxonate results in decreased expression of SLC22A2 protein] (PMID 22967667)
- the compound inhibits the reaction [potassium oxonate results in decreased expression of SLC22A4 mRNA] (PMID 22967667)
- the compound inhibits the reaction [potassium oxonate results in decreased expression of SLC22A4 protein] (PMID 22967667)
- the compound inhibits the reaction [potassium oxonate results in decreased expression of SLC22A5 mRNA] (PMID 22967667)
- the compound inhibits the reaction [potassium oxonate results in decreased expression of SLC22A5 protein] (PMID 22967667)
- the compound inhibits the reaction [potassium oxonate results in decreased expression of SLC22A6 mRNA] (PMID 22967667)
- the compound inhibits the reaction [potassium oxonate results in decreased expression of SLC22A6 protein] (PMID 22967667)
- the compound inhibits the reaction [potassium oxonate results in increased expression of SLC2A9 mRNA] (PMID 22967667)
- the compound inhibits the reaction [potassium oxonate results in increased expression of SLC2A9 protein] (PMID 22967667)
- the compound inhibits the reaction [Biological Factors results in increased expression of SP1 mRNA] (PMID 35072892)
- SP1 mRNA inhibits the reaction [the compound inhibits the reaction [Biological Factors results in increased expression of ZFAS1 mRNA]] (PMID 35072892)
- [the compound co-treated with niuhuang] inhibits the reaction [Lipopolysaccharides results in increased phosphorylation of SRC protein] (PMID 23256447)
- [the compound co-treated with niuhuang] inhibits the reaction [Lipopolysaccharides results in increased phosphorylation of SYK protein] (PMID 23256447)
- [the compound co-treated with niuhuang] results in decreased activity of SYK protein (PMID 23256447)
- the compound inhibits the reaction [Carbon Tetrachloride results in increased expression of TGFB1 mRNA] (PMID 14991942)
- the compound inhibits the reaction [Carbon Tetrachloride results in increased expression of TGFB1 protein] (PMID 14991942)
- the compound inhibits the reaction [Thioacetamide results in increased expression of TGFB1 mRNA] (PMID 18606216)
- Selenium promotes the reaction [the compound inhibits the reaction [Carbon Tetrachloride results in increased expression of TGFB1 mRNA]] (PMID 14991942)
- Selenium promotes the reaction [the compound inhibits the reaction [Carbon Tetrachloride results in increased expression of TGFB1 protein]] (PMID 14991942)
- [the compound co-treated with niuhuang] inhibits the reaction [Lipopolysaccharides results in increased expression of TNF mRNA] (PMID 23256447)
- [the compound co-treated with Selenium] results in decreased expression of TNF mRNA (PMID 24626144)
- the compound inhibits the reaction [Biological Factors results in decreased expression of TNF mRNA] (PMID 35072892)
- the compound inhibits the reaction [Cisplatin results in decreased expression of TNF mRNA] (PMID 21837983)
- the compound inhibits the reaction [Estrogens results in increased expression of TNF] (PMID 14758024)
- the compound inhibits the reaction [Lipopolysaccharides results in increased expression of TNF mRNA] (PMID 20558268)
- the compound inhibits the reaction [Lipopolysaccharides results in increased expression of TNF protein] (PMID 34874107)
- the compound inhibits the reaction [Zymosan results in increased expression of TNF mRNA] (PMID 17996413)
- the compound inhibits the reaction [Zymosan results in increased expression of TNF protein] (PMID 17996413)
- Arsenic Trioxide promotes the reaction [the compound results in increased expression of TNFRSF10A protein] (PMID 28587418)
- the compound promotes the reaction [Arsenic Trioxide results in increased expression of TNFRSF10A protein] (PMID 28587418)
- Arsenic Trioxide promotes the reaction [the compound results in increased expression of TNFRSF10B protein] (PMID 28587418)
- the compound promotes the reaction [Arsenic Trioxide results in increased expression of TNFRSF10B protein] (PMID 28587418)
- 2-(2-amino-3-methoxyphenyl)-4H-1-benzopyran-4-one inhibits the reaction [the compound results in decreased expression of TYR protein] (PMID 21816215)
- 2-(4-morpholinyl)-8-phenyl-4H-1-benzopyran-4-one inhibits the reaction [the compound results in decreased expression of TYR protein] (PMID 21816215)
- 2-(2-amino-3-methoxyphenyl)-4H-1-benzopyran-4-one inhibits the reaction [the compound results in decreased expression of TYRP1 protein] (PMID 21816215)
- 2-(4-morpholinyl)-8-phenyl-4H-1-benzopyran-4-one inhibits the reaction [the compound results in decreased expression of TYRP1 protein] (PMID 21816215)
- Acetylcysteine inhibits the reaction [the compound inhibits the reaction [lipopolysaccharide, E coli O55-B5 results in increased expression of VCAM1 protein]] (PMID 19642688)
- the compound inhibits the reaction [lipopolysaccharide, E coli O55-B5 results in increased expression of VCAM1 protein] (PMID 19642688)

Effects on cell and tissue processes:
- the compound results in decreased activation of protein kinase B activity, in Lung (PMID 29148169)
- the compound inhibits the reaction [Lipopolysaccharides results in increased apoptotic chromosome condensation], in Neocortex (PMID 34874107)
- the compound inhibits the reaction [Lipopolysaccharides results in increased apoptotic chromosome condensation], in Hippocampus (PMID 34874107)
- the compound inhibits the reaction [Ethanol results in increased apoptotic process], in Gastric Mucosa (PMID 27983966)
- the compound results in decreased cell population proliferation, in Liver, Cell Line, Tumor (PMID 27369806)
- the compound affects cholesterol homeostasis, in Serum (PMID 22002851)
- the compound inhibits the reaction [Carbon Tetrachloride results in increased detection of oxidative stress], in Liver (PMID 27916511)
- the compound inhibits the reaction [Ethanol results in decreased glycoprotein biosynthetic process], in Gastric Mucosa (PMID 27983966)
- the compound inhibits the reaction [Antigens, Dermatophagoides results in increased immunoglobulin production involved in immunoglobulin-mediated immune response], in Blood (PMID 31751647)
- the compound results in decreased JNK cascade, in Lung (PMID 29148169)
- the compound inhibits the reaction [Ethanol results in increased leukocyte migration involved in inflammatory response], in Gastric Mucosa (PMID 27983966)
- the compound inhibits the reaction [Ethanol results in increased lipid catabolic process], in Gastric Mucosa (PMID 27983966)
- the compound inhibits the reaction [Ethanol results in increased lipid catabolic process], in Plasma (PMID 27983966)
- the compound inhibits the reaction [Biological Factors results in increased macrophage differentiation], in Bone Marrow, Macrophages (PMID 35072892)
- the compound inhibits the reaction [CCR5 protein results in increased macrophage differentiation], in Colon, Cell Line, Tumor, Allografts, Tumor-Associated Macrophages (PMID 35072892)
- the compound results in increased negative regulation of ERK1 and ERK2 cascade, in Lung (PMID 29148169)
- the compound inhibits the reaction [bisphenol A results in increased negative regulation of estradiol secretion], in Serum (PMID 32488702)
- the compound results in increased negative regulation of macrophage chemotaxis, in Colon, Cell Line, Tumor, Allografts, Tumor-Associated Macrophages (PMID 35072892)
- the compound results in increased negative regulation of NF-kappaB transcription factor activity, in Lung (PMID 29148169)
- the compound results in increased negative regulation of p38MAPK cascade, in Lung (PMID 29148169)
- 2-(4-morpholinyl)-8-phenyl-4H-1-benzopyran-4-one inhibits the reaction [the compound inhibits the reaction [Lipopolysaccharides results in increased negative regulation of phosphatidylinositol 3-kinase activity]], in Neocortex (PMID 34874107)
- 2-(4-morpholinyl)-8-phenyl-4H-1-benzopyran-4-one inhibits the reaction [the compound inhibits the reaction [Lipopolysaccharides results in increased negative regulation of phosphatidylinositol 3-kinase activity]], in Hippocampus (PMID 34874107)
- the compound inhibits the reaction [Lipopolysaccharides results in increased negative regulation of phosphatidylinositol 3-kinase activity], in Neocortex (PMID 34874107)
- the compound inhibits the reaction [Lipopolysaccharides results in increased negative regulation of phosphatidylinositol 3-kinase activity], in Hippocampus (PMID 34874107)
- the compound results in increased negative regulation of phosphatidylinositol 3-kinase signaling, in Lung (PMID 29148169)
- the compound inhibits the reaction [bisphenol A results in increased negative regulation of progesterone secretion], in Serum (PMID 32488702)
- 2-(4-morpholinyl)-8-phenyl-4H-1-benzopyran-4-one inhibits the reaction [the compound inhibits the reaction [Lipopolysaccharides results in increased negative regulation of protein kinase B signaling]], in Neocortex (PMID 34874107)
- 2-(4-morpholinyl)-8-phenyl-4H-1-benzopyran-4-one inhibits the reaction [the compound inhibits the reaction [Lipopolysaccharides results in increased negative regulation of protein kinase B signaling]], in Hippocampus (PMID 34874107)
- the compound inhibits the reaction [Lipopolysaccharides results in increased negative regulation of protein kinase B signaling], in Neocortex (PMID 34874107)
- the compound inhibits the reaction [Lipopolysaccharides results in increased negative regulation of protein kinase B signaling], in Hippocampus (PMID 34874107)
- [the compound co-treated with niuhuang] inhibits the reaction [Lipopolysaccharides results in increased nitric oxide biosynthetic process], in Macrophages, Cell Line, Tumor (PMID 23256447)
- the compound inhibits the reaction [lipopolysaccharide, Escherichia coli O111 B4 results in increased nitric oxide biosynthetic process], in Macrophages, Cell Line, Tumor (PMID 23178662)
- Arsenic Trioxide promotes the reaction [the compound results in increased positive regulation of apoptotic process], in Leukocytes, Cell Line, Tumor (PMID 28587418)
- the compound inhibits the reaction [bisphenol A results in increased positive regulation of apoptotic process], in Ovary (PMID 32488702)
- the compound inhibits the reaction [SOD1 protein mutant form results in increased positive regulation of apoptotic process], in Spinal Cord (PMID 29374221)
- the compound promotes the reaction [Arsenic Trioxide results in increased positive regulation of apoptotic process], in Leukocytes, Cell Line, Tumor (PMID 28587418)
- the compound results in increased positive regulation of apoptotic process, in Leukocytes, Cell Line, Tumor (PMID 28587418)
- Arsenic Trioxide promotes the reaction [the compound results in decreased positive regulation of cell population proliferation], in Leukocytes, Cell Line, Tumor (PMID 28587418)
- the compound promotes the reaction [Arsenic Trioxide results in decreased positive regulation of cell population proliferation], in Leukocytes, Cell Line, Tumor (PMID 28587418)
- the compound results in decreased positive regulation of cell population proliferation, in Leukocytes, Cell Line, Tumor (PMID 28587418)
- the compound results in increased positive regulation of cell population proliferation, in Hepatocytes, Cell Line, Tumor (PMID 28733231)
- the compound inhibits the reaction [Lipopolysaccharides results in increased positive regulation of cell size], in Neocortex (PMID 34874107)
- the compound inhibits the reaction [Lipopolysaccharides results in increased positive regulation of cell size], in Hippocampus (PMID 34874107)
- the compound inhibits the reaction [Antigens, Dermatophagoides results in increased positive regulation of cellular extravasation], in Lung, Leukocytes (PMID 31751647)
- the compound inhibits the reaction [Lipopolysaccharides results in increased positive regulation of cytolysis], in Neocortex (PMID 34874107)
- the compound inhibits the reaction [Lipopolysaccharides results in increased positive regulation of cytolysis], in Hippocampus (PMID 34874107)
- the compound inhibits the reaction [SOD1 protein mutant form results in increased positive regulation of inflammatory response], in Spinal Cord (PMID 29374221)
- the compound inhibits the reaction [Antigens, Dermatophagoides results in increased positive regulation of mucus secretion], in Lung, Goblet Cells (PMID 31751647)
- the compound inhibits the reaction [sodium arsenite results in decreased positive regulation of multicellular organism growth], in Body Regions (PMID 28757890)
- the compound inhibits the reaction [SOD1 protein mutant form results in increased positive regulation of neuron death], in Anterior Horn Cells, Motor Neurons (PMID 29374221)
- the compound inhibits the reaction [Lipopolysaccharides results in increased positive regulation of nitric oxide biosynthetic process], in Microglia, Cell Line (PMID 17109845)
- the compound inhibits the reaction [bisphenol A results in increased positive regulation of organ growth], in Ovary (PMID 32488702)
- the compound inhibits the reaction [sodium arsenite results in increased positive regulation of p38MAPK cascade], in Liver (PMID 28757890)
- [Selenium co-treated with the compound] inhibits the reaction [Lipopolysaccharides results in increased positive regulation of p38MAPK cascade], in Cells, Cultured (PMID 24626144)
- the compound inhibits the reaction [Lipopolysaccharides results in increased positive regulation of phagocytosis], in Neocortex (PMID 34874107)
- the compound inhibits the reaction [Lipopolysaccharides results in increased positive regulation of phagocytosis], in Hippocampus (PMID 34874107)
- the compound results in increased positive regulation of superoxide dismutase activity, in Lung (PMID 29148169)
- [the compound co-treated with niuhuang] inhibits the reaction [Lipopolysaccharides affects regulation of prostaglandin biosynthetic process], in Macrophages, Cell Line, Tumor (PMID 23256447)
- the compound inhibits the reaction [lipopolysaccharide, Escherichia coli O111 B4 affects regulation of prostaglandin biosynthetic process], in Macrophages, Cell Line, Tumor (PMID 23178662)
- the compound inhibits the reaction [Ethanol results in decreased superoxide dismutase activity], in Gastric Mucosa (PMID 27983966)
- the compound inhibits the reaction [Ethanol results in decreased superoxide dismutase activity], in Plasma (PMID 27983966)
- the compound affects triglyceride homeostasis, in Serum (PMID 22002851)

Compound: Drugs, Chinese Herbal (MeSH D004365)
